Pathway figure: Signal transduction pathways activated by low-intensity pulsed ultrasound
Paper: Low-intensity pulsed ultrasound activates the phosphatidylinositol 3 kinase/Akt pathway and stimulates the growth of chondrocytes in three-dimensional cultures: a basic science study. Ryohei Takeuchi, et al. Arthritis Res Ther. 2008;10(4):R77-R77. PMC2575623, Figure 7

Caption: Signal transduction pathways activated by low-intensity pulsed ultrasound. Area enclosed with a black broken line is the signaling pathway specified in the present experiment. One of the receptors of low-intensity pulsed ultrasound (LIPUS) is through integrin, and the integrin/mitogen-activated protein kinase (MAPK) pathway is activated to the same extent in both the LIPUS group and the control group. The integrin/phosphatidylinositol 3 kinase (PI3K)/Akt pathway, however, was further activated by LIPUS. The expression of β-catenin, which is downstream of the Akt signaling pathways, is also increased by LIPUS. FAK, focal adhesion kinase; GSK-3, glycogen synthase kinase-3; Pax, Paxillin.
